Organism: Saccharomyces cerevisiae S288C
EC: 2.3.1.39
Location: Mitochondrion
General function: Involved in transferase activity
Specific function: Involved in biosynthesis of fatty acids in mitochondria

Protein: Malonyl CoA-acyl carrier protein transacylase, mitochondrial (MCT1, YOR221C, UniProt Q12283)